# (D/LGal)1 (Gal)2 (GlcNAc)5 (Man)3
KEGG glycan G04264

Properties:
Mass: 2006.8
Composition: (D/LGal)1 (Gal)2 (GlcNAc)5 (Man)3

Cross-references:
CCSD
GlyTouCan: G22538PK
JCGGDB: JCGG-STR010823
